Predicted human protein complexes, hu.MAP 2.0, confidence level 5 of 5 (1 is the highest)

Complex 01153: METAP2, EIF2S2, CDC123, EIF2S3, PLIN5, PYM1
Complex 01154: UBE2E2, USP15
Complex 01157: C6orf226, IFNA10, IFNA16, PEX13, ACAA1, PHYH, PEX7
Complex 01160: NADSYN1, ANKRD49, FKBPL, LBHD1
Complex 01161: LRSAM1, LRRC46, PACS2, PLCD3, SIX4
Complex 01162: ZCCHC12, PNMA8A, PNMA1, MOAP1
Complex 01163: RTCB, GART, DDX1
Complex 01170: LAPTM4A, ACVR2B, CALCRL, RUSF1, DLK1, OSTC
Complex 01172: JARID2, AEBP2, PHF19, SUZ12, EZH1, EZH2, EPOP, MTF2, EED
Complex 01177: PRIM1, PRIM2, WDHD1, POLA1, POLA2, POLE
Complex 01180: RBP1, GAMT
Complex 01186: TMEM184B, ATXN1L, CLASRP, SNIP1, WSB2, REN
Complex 01193: SLAIN2, CFAP36, CKAP5, TACC2, ARL2
Complex 01201: TGFBR2, ACVR2A, ACVR2B, BMPR1A, LRP10, FMN2
Complex 01202: DNAH10, WFDC2, PDIA5, WDR81, WDR91
Complex 01205: UBE2G1, MTERF1, TP53I3, PPP5C, CBR3, PNPO, CBL
Complex 01211: CALB2, GRIA2, L1CAM, HPCA
Complex 01212: SLC25A31, ZNF684, ATP2A1, LRRCC1
Complex 01216: KDM2A, CGB2, CGB1, NXN
Complex 01218: BORCS7, BORCS5, TEX35
Complex 01223: ZCCHC9, ZBTB24, ZNF512, UTP18
Complex 01232: CARHSP1, MVB12B, FSCN1, CRIP2, CPOX, SPR, PKM
Complex 01235: CAMK1G, ZBTB44, CEP135, QRICH1, WRAP73, KLHL21
Complex 01237: P2RY12, TTC39A, GOLGA5, TTYH3
Complex 01239: PARD6G, RHOJ
Complex 01240: H3-3A;H3-3B, DUSP14, OSER1, LACC1, PKP3, SGO2, PLP2, H3-2
Complex 01243: FBXO44, SCAF4, SDAD1, CDK12, CDK13, CCNK
Complex 01249: C19orf47, POLDIP3, ZC3H11A, FYTTD1, DDX39B, ANXA11, CCDC9B, CAAP1, RBM33, NCBP3, THOC5, DNAI1, THOC7, CHTOP, SARNP, THOC6, THOC3, THOC2, THOC1
Complex 01252: ARHGAP5, SMURF2, SSMEM1, SMURF1, SMAD5, MARS2, SMAD1
Complex 01253: ZNF695, ZYG11A
Complex 01255: SUSD4, DHPS
Complex 01263: KIRREL2, ARL14EP, ATF7IP, SETDB1, MCUB, VHL, OXT, AVP
Complex 01264: MAP4K4, RAP2C, IPO9
Complex 01272: HNRNPH1, CIMIP4, EPS8L2, CPNE3, CARM1, CMC1
Complex 01274: CHMP2B, CHMP2A, CHID1
Complex 01281: EEF1AKMT1, KHDRBS3, EEF1A2, NXPH2
Complex 01282: PITHD1, CWC27, DR1, IK
Complex 01284: ZNF581, ZNF524, ADNP, VRK3, SP4
Complex 01287: ANKRD50, DCAF16, ZNF414, ANGEL1, NOP14, KDM4B, NOC4L, KDM4A
Complex 01289: DUSP19, ALAS1